An enzyme

Reaction:
(6S)-6beta-hydroxyhyoscyamine + 2-oxoglutarate + O2 = scopolamine + succinate + CO2 + H2O

Reactions in KEGG:
(6S)-Hydroxyhyoscyamine + 2-Oxoglutarate + Oxygen <=> Scopolamine + Succinate + CO2 + H2O (R03737)

Substrates:
(6S)-6beta-hydroxyhyoscyamine; 2-oxoglutarate; O2

Products:
scopolamine; succinate; CO2; H2O

Pathways:
Tropane, piperidine and pyridine alkaloid biosynthesis (map00960)
Metabolic pathways (map01100)
Biosynthesis of secondary metabolites (map01110)

Name of this enzyme: 6beta-hydroxyhyoscyamine epoxidase
EC 1.14.20.13
Class: Oxidoreductases > Acting on paired donors, with incorporation or reduction of molecular oxygen > With 2-oxoglutarate as one donor, and the other dehydrogenated
Systematic name: (6S)-6beta-hydroxyhyoscyamine,2-oxoglutarate:oxygen oxidoreductase (epoxide-forming)
Also called: hydroxyhyoscyamine dioxygenase; (6S)-6-hydroxyhyoscyamine,2-oxoglutarate oxidoreductase (epoxide-forming)

Comment:
Requires Fe2+ and ascorbate.

Orthologs:
hyoscyamine (6S)-dioxygenase / 6beta-hydroxyhyoscyamine epoxidase (H6H, K12692)

History:
EC 1.14.20.13 created 1992 as EC 1.14.11.14, transferred 2018 to EC 1.14.20.13

References:
Hashimoto et al. 6beta-Hydroxyhyoscyamine epoxidase from cultured roots of Hyoscyamus niger. Phytochemistry 28:1077-1082 (1989)
